peptidase inhibitor 15
KEGG ortholog K24836
Symbol: PI15, CRISP8

[Functional classification]
* KEGG Orthology (KO) > Brite Hierarchies > Protein families: signaling and cellular processes > Domain-containing proteins not elsewhere classified
* Domain-containing proteins not elsewhere classified > Other domain-containing proteins > CAP domain-containing proteins

[Genes in model organisms]
* Homo sapiens (human): PI15
* Mus musculus (house mouse): Pi15
* Rattus norvegicus (rat): Pi15
* Danio rerio (zebrafish): pi15b, pi15a

[References]
* Yamakawa T et al. cDNA cloning of a novel trypsin inhibitor with similarity to pathogenesis-related proteins, and its frequent expression in human brain cancer cells. Biochim Biophys Acta 1395:202-8 (1998) PMID:9473672
